References for The Klotho Auxiliary Protein (Klotho) Family (TC 8.A.49)
============================================================

Abousaab, A., J. Warsi, M.S. Salker, and F. Lang. (2016). β-Klotho as a Negative Regulator of the Peptide Transporters PEPT1 and PEPT2. Cell Physiol Biochem 40: 874-882.
Akasaka-Manya, K., H. Manya, and T. Endo. (2016). Function and Change with Aging of α-Klotho in the Kidney. Vitam Horm 101: 239-256.
Almilaji, A., M. Sopjani, B. Elvira, J. Borras, M. Dërmaku-Sopjani, C. Munoz, J. Warsi, U.E. Lang, and F. Lang. (2014). Upregulation of the Creatine Transporter Slc6A8 by Klotho. Kidney Blood Press Res 39: 516-525.
Chen, C., M. Zhang, Y. Zhang, X. Jiang, J. Kong, J. Zhou, G. Huang, R. Zhang, H. Li, and Z. Gui. (2025). Genomic and transcriptomic insights into the cellulose-degrading mechanism of Bacillus subtilis DC-11 and its novel cellulose catabolic pathway. Arch. Microbiol. 207: 158.
Hu, M.C., M. Shi, and O.W. Moe. (2018). Role of αKlotho and FGF23 in regulation of type II Na-dependent phosphate co-transporters. Pflugers Arch. [Epub: Ahead of Print]
Ide, N., H. Olauson, T. Sato, M.J. Densmore, H. Wang, J.I. Hanai, T.E. Larsson, and B. Lanske. (2016). In vivo evidence for a limited role of proximal tubular Klotho in renal phosphate handling. Kidney Int 90: 348-362.
Kim, J.H., E.Y. Park, K.H. Hwang, K.S. Park, S.J. Choi, and S.K. Cha. (2021). Soluble αKlotho downregulates Orai1-mediated store-operated Ca entry via PI3K-dependent signaling. Pflugers Arch. [Epub: Ahead of Print]
Roig-Soriano, J., C. Sánchez-de-Diego, J. Esandi-Jauregui, S. Verdés, C.R. Abraham, A. Bosch, F. Ventura, and M. Chillón. (2023). Differential toxicity profile of secreted and processed α-Klotho expression over mineral metabolism and bone microstructure. Sci Rep 13: 4211.
Sinha, J., F. Chen, T. Miloh, R.C. Burns, Z. Yu, and B.L. Shneider. (2008). β-Klotho and FGF-15/19 inhibit the apical sodium-dependent bile acid transporter in enterocytes and cholangiocytes. Am. J. Physiol. Gastrointest Liver Physiol 295: G996-G1003.
Smith, E.R., S.G. Holt, and T.D. Hewitson. (2017). FGF23 activates injury-primed renal fibroblasts via FGFR4-dependent signalling and enhancement of TGF-β autoinduction. Int J Biochem. Cell Biol. 92: 63-78.
Sopjani, M. and M. Dërmaku-Sopjani. (2016). Klotho-Dependent Cellular Transport Regulation. Vitam Horm 101: 59-84.
Sopjani, M., M. Rinnerthaler, A. Almilaji, S. Ahmeti, and M. Dermaku-Sopjani. (2014). Regulation of cellular transport by klotho protein. Curr. Protein. Pept. Sci. 15: 828-835.
Warsi, J., A. Abousaab, and F. Lang. (2015). Up-Regulation of Excitatory Amino Acid Transporters EAAT1 and EAAT2 by ß-Klotho. Neurosignals 23: 59-70.
Xie, J., S.W. An, X. Jin, Y. Gui, and C.L. Huang. (2020). Munc13 mediates klotho-inhibitable diacylglycerol-stimulated exocytotic insertion of pre-docked TRPC6 vesicles. PLoS One 15: e0229799.
Xuan, N.T. and N.V. Hai. (2018). Changes in expression of klotho affect physiological processes, diseases, and cancer. Iran J Basic Med Sci 21: 3-8.
Zhu, L., H. Xie, Q. Liu, F. Ma, and H. Wu. (2021). Klotho inhibits H O -induced oxidative stress and apoptosis in periodontal ligament stem cells by regulating UCP2 expression. Clin Exp Pharmacol Physiol 48: 1412-1420.